Pathway: L-tryptophan biosynthesis
Organism: Methanosarcina barkeri (strain Fusaro / DSM 804)

Class: Amino-acid biosynthesis

Sub-pathway: L-tryptophan from chorismate
Step 2 of 5: Anthranilate phosphoribosyltransferase, gene trpD (Mbar_A3624), UniProt Q465F3, EC 2.4.2.18
  N-(5-phospho-beta-D-ribosyl)anthranilate + diphosphate = 5-phospho-alpha-D-ribose 1-diphosphate + anthranilate [RHEA:11768]
  Cofactors: Mg(2+)
  Function: Catalyzes the transfer of the phosphoribosyl group of 5-phosphorylribose-1-pyrophosphate (PRPP) to anthranilate to yield N-(5'-phosphoribosyl)-anthranilate (PRA).
  Evidence for the pathway: by sequence model
Step 5 of 5: Tryptophan synthase alpha chain, gene trpA (Mbar_A3623), UniProt Q465F4, EC 4.2.1.20
  (1S,2R)-1-C-(indol-3-yl)glycerol 3-phosphate + L-serine = D-glyceraldehyde 3-phosphate + L-tryptophan + H2O [RHEA:10532]
  Function: The alpha subunit is responsible for the aldol cleavage of indoleglycerol phosphate to indole and glyceraldehyde 3-phosphate.
  Evidence for the pathway: by sequence model
